L-methionine biosynthesis via salvage pathway in Histophilus somni (strain 2336) (Haemophilus somnus)

Class: Amino-acid biosynthesis

Sub-pathway: S-methyl-5-thio-alpha-D-ribose 1-phosphate from S-methyl-5'-thioadenosine (hydrolase route)
Step 1 of 2: 5'-methylthioadenosine/S-adenosylhomocysteine nucleosidase, gene mtnN (HSM_0529), UniProt B0URX4, EC 3.2.2.9
  S-adenosyl-L-homocysteine + H2O = S-(5-deoxy-D-ribos-5-yl)-L-homocysteine + adenine [RHEA:17805]
  S-methyl-5'-thioadenosine + H2O = 5-(methylsulfanyl)-D-ribose + adenine [RHEA:13617]
  5'-deoxyadenosine + H2O => 5-deoxy-D-ribose + adenine [RHEA:29859]
  Function: Catalyzes the irreversible cleavage of the glycosidic bond in both 5'-methylthioadenosine (MTA) and S-adenosylhomocysteine (SAH/AdoHcy) to adenine and the corresponding thioribose, 5'-methylthioribose and S-ribosylhomocysteine, respectively. Also cleaves 5'-deoxyadenosine, a toxic by-product of radical S-adenosylmethionine (SAM) enzymes, into 5-deoxyribose and adenine.
  Evidence for the pathway: by sequence model
